Curated chemical-gene interactions, Comparative Toxicogenomics Database
Organism: Homo sapiens

Interactions in context:
- AKR1C3 protein results in increased chemical synthesis of the compound (PMID 25463305)
- SRD5A1 protein results in increased chemical synthesis of the compound (PMID 25463305)

Compound: allopregnane-3,20-diol (MeSH C016836)
